Organism: Rhodococcus erythropolis (strain PR4 / NBRC 100887)

Member: Proteasome-associated ATPase, gene arc (RER_31790), UniProt C0ZZV2
  Function: ATPase which is responsible for recognizing, binding, unfolding and translocation of pupylated proteins into the bacterial 20S proteasome core particle. May be essential for opening the gate of the 20S proteasome via an interaction with its C-terminus, thereby allowing substrate entry and access to the site of proteolysis. Thus, the C-termini of the proteasomal ATPase may function like a 'key in a lock' to induce gate opening and therefore regulate proteolysis.
  Evidence for the pathway: by sequence model
Member: Pup--protein ligase, gene pafA (RER_31710), UniProt C0ZZU4, EC 6.3.1.19
  ATP + [prokaryotic ubiquitin-like protein]-L-glutamate + [protein]-L-lysine = ADP + phosphate + N(6)-([prokaryotic ubiquitin-like protein]-gamma-L-glutamyl)-[protein]-L-lysine.
  Function: Catalyzes the covalent attachment of the prokaryotic ubiquitin-like protein modifier Pup to the proteasomal substrate proteins, thereby targeting them for proteasomal degradation. This tagging system is termed pupylation. The ligation reaction involves the side-chain carboxylate of the C-terminal glutamate of Pup and the side-chain amino group of a substrate lysine.
  Evidence for the pathway: by sequence model
Member: Proteasome subunit alpha, gene prcA (RER_31730), UniProt C0ZZU6
  Regulation: The formation of the proteasomal ATPase ARC-20S proteasome complex, likely via the docking of the C-termini of ARC into the intersubunit pockets in the alpha-rings, may trigger opening of the gate for substrate entry. Interconversion between the open-gate and close-gate conformations leads to a dynamic regulation of the 20S proteasome proteolysis activity.
  Location: Cytoplasm
  Function: Component of the proteasome core, a large protease complex with broad specificity involved in protein degradation.
  Evidence for the pathway: by sequence model
Member: Proteasome subunit beta, gene prcB (RER_31740), UniProt C0ZZU7, EC 3.4.25.1
  Cleavage of peptide bonds with very broad specificity.
  Regulation: The formation of the proteasomal ATPase ARC-20S proteasome complex, likely via the docking of the C-termini of ARC into the intersubunit pockets in the alpha-rings, may trigger opening of the gate for substrate entry. Interconversion between the open-gate and close-gate conformations leads to a dynamic regulation of the 20S proteasome proteolysis activity.
  Location: Cytoplasm
  Function: Component of the proteasome core, a large protease complex with broad specificity involved in protein degradation.
  Evidence for the pathway: by sequence model
Member: Prokaryotic ubiquitin-like protein Pup, gene pup (RER_31750), UniProt C0ZZU8
  Function: Protein modifier that is covalently attached to lysine residues of substrate proteins, thereby targeting them for proteasomal degradation. The tagging system is termed pupylation.
  Evidence for the pathway: by sequence model

Pathway: proteasomal Pup-dependent pathway (protein degradation) in Rhodococcus erythropolis (strain PR4 / NBRC 100887).
